A mathematical model

Component y
  values: y = 0, r = 1 first order rate constant, a = 0.2 first order rate constant, k = 10
  d(y)/dtime = r * y * v * (1 - y / k) - a * y
Component v
  values: v = 1, u = 0.5 first order rate constant, eta = 1 first order rate constant
  d(v)/dtime = eta * y - u * v

This is Infection dynamics in HIV-specific CD4 T cells: Does a CD4 T cell boost benefit the host or the virus? (CellML model, repository ModelEngineering/ExplorerSB).

Publication: PMID 17379260

This CellML model is known to run in both PCEnv and COR to recreate the published results. The units have been checked and they are consistent. The published paper contains four different mathematical models. This particular CellML model represents the first model - a simple model of autocatalytic virus spread via the division of infected CD4+ T cells.
ABSTRACT: Recent experimental data have shown that HIV-specific CD4 T cells provide a very important target for HIV replication. We use mathematical models to explore the effect of specific CD4 T cell infection on the dynamics of virus spread and immune responses. Infected CD4 T cells can provide antigen for their own stimulation. We show that such autocatalytic cell division can significantly enhance virus spread, and can also provide an additional reservoir for virus persistence during anti-viral drug therapy. In addition, the initial number of HIV-specific CD4 T cells is an important determinant of acute infection dynamics. A high initial number of HIV-specific CD4 T cells can lead to a sudden and fast drop of the population of HIV-specific CD4 T cells which results quickly in their extinction. On the other hand, a low initial number of HIV-specific CD4 T cells can lead to a prolonged persistence of HIV-specific CD4 T cell help at higher levels. The model suggests that boosting the population of HIV-specific CD4 T cells can increase the amount of virus-induced immune impairment, lead to less efficient anti-viral effector responses, and thus speed up disease progression, especially if effector responses such as CTL have not been sufficiently boosted at the same time.
The original paper reference is cited below:
Infection dynamics in HIV-specific CD4 T cells: Does a CD4 T cell boost benefit the host or the virus?, Dominik Wodarz and Dean H. Hamer, 2007, Mathematical Biosciences PubMed ID: 17379260